A KEGG ortholog group

Functional classification
KEGG Orthology (KO) > Brite Hierarchies > Protein families: genetic information processing > Transcription factors
Transcription factors > Prokaryotic type > Helix-turn-helix > LysR family

The ortholog described above: LysR family transcriptional regulator, cyn operon transcriptional activator
KEGG ortholog K11921
Symbol: cynR

Genes in model organisms
Escherichia coli K-12 MG1655: cynR
Pseudomonas aeruginosa PAO1: cynR

Cross-references
COG: COG0583

References
Sung YC and Fuchs JA. The Escherichia coli K-12 cyn operon is positively regulated by a member of the lysR family. J Bacteriol 174:3645-50 (1992) PMID:1592818
